# Cytoplasm
Organism: Homo sapiens
Source: TopDB, membrane

Members (1417):
1. AADAC, ABCA1, ABCA7, ABCA8, ABCB1, ABCB4, ABCB6, ABCC1, ABCC11, ABCC3, ABCC4, ABCC5, ABCC6, ABCC8, ABCD1, ABCD3, ABCD4, ABCG1, ABCG2, ABCG5, ABCG8, ABHD12, ABO, ACE, ACE2, ACER3, ACKR3, ACP2, ACP3, ACVR1B, ACVR2A, ACVR2B, ACVRL1, ADAM22, ADAM9, ADCY10, ADCY5, ADCYAP1R1, ADGRB2, ADGRB3, ADGRD1, ADGRE2, ADGRE5, ADGRF1, ADGRF5, ADGRG1, ADGRG3, ADGRG5, ADGRG6, ADGRL3
2. ADGRL4, ADIPOR1, ADIPOR2, ADORA1, ADORA2A, ADORA2B, ADORA3, ADRA1A, ADRA2A, ADRA2B, ADRA2C, ADRB1, ADRB2, ADRB3, AGER, AGPAT3, AGTR1, AGTR2, ALCAM, ALDH3A2, ALK, ALOX5AP, AMFR, AMIGO2, ANO10, ANO6, ANO7, ANPEP, ANTXR1, ANTXR2, AOC3, APH1A, APLNR, APLP1, APLP2, APP, AQP1, AQP4, AQP7, ARSL, ASAH2, ASIC1, ASIC2, ASPH, ATAD1, ATF6, ATL1, ATP11C, ATP13A1, ATP13A2
3. ATP1A1, ATP1A3, ATP1A4, ATP1B1, ATP1B2, ATP2A2, ATP2B1, ATP2B2, ATP2B4, ATP2C1, ATP6AP1, ATP6AP2, ATP7A, ATP7B, ATP8B1, ATRN, AVPR2, AXL, B4GALT1, B4GALT7, BACE1, BACE2, BAK1, BCAP29, BCAP31, BCL2, BDKRB1, BDKRB2, BEST1, BEST2, BET1, BMPR1A, BMPR1B, BMPR2, BNIP3, BOC, BPNT2, BRS3, BSCL2, BSG, BTC, BTLA, BTN3A1, BTN3A2, BTN3A3, C11orf24, C3AR1, C5AR1, C8A, CA12
4. CA4, CABP7, CACFD1, CACNA1A, CACNA1C, CACNA1G, CACNA1H, CACNA1S, CADM1, CADM3, CALCR, CALCRL, CALHM1, CALHM2, CALHM4, CALHM6, CALN1, CAMLG, CANT1, CANX, CASR, CCKAR, CCKBR, CCR1, CCR2, CCR3, CCR5, CCR6, CCR7, CCR8, CCR9, CD163, CD163L1, CD164, CD180, CD19, CD1A, CD1B, CD1C, CD1D, CD2, CD209, CD22, CD226, CD24, CD247, CD27, CD274, CD300A, CD300LB
5. CD300LF, CD320, CD33, CD36, CD37, CD3D, CD3E, CD3G, CD40, CD40LG, CD44, CD48, CD5, CD53, CD55, CD58, CD59, CD6, CD63, CD68, CD70, CD74, CD79A, CD79B, CD81, CD82, CD84, CD86, CD8A, CD9, CD99L2, CDCP1, CDH1, CDH2, CDH23, CDH3, CDH6, CDHR3, CDON, CDS2, CEACAM1, CEACAM5, CEACAM6, CELSR1, CEPT1, CERS2, CERS4, CERS5, CERS6, CHL1
6. CHRM1, CHRM2, CHRM3, CHRM4, CHRM5, CHRNA2, CHRNA3, CHRNA4, CHRNB2, CHRNB3, CHRNB4, CHST2, CISD1, CKAP4, CLCA2, CLCA4, CLCN1, CLCN2, CLCN7, CLDN9, CLEC12A, CLEC2A, CLEC2D, CLEC4A, CLEC4C, CLEC4D, CLEC4E, CLEC4M, CLEC5A, CLN3, CLPTM1L, CMKLR1, CMKLR2, CNGA1, CNGA3, CNGB1, CNGB3, CNIH2, CNNM2, CNNM3, CNNM4, CNR1, CNR2, CNTFR, CNTN1, CNTN3, COMT, CPD, CPM, CPT1A
7. CPT1C, CR2, CREB3L3, CRHR1, CRHR2, CRLF2, CRTAM, CSF1, CSF1R, CSF2RA, CSF3R, CSPG4, CSPG5, CTLA4, CTNS, CX3CR1, CXADR, CXCR1, CXCR2, CXCR3, CXCR4, CYB5A, CYB5B, CYB5R3, CYBA, CYBB, CYBC1, CYBRD1, CYP19A1, CYP1A1, CYP1A2, CYP1B1, CYP2A13, CYP2A6, CYP2C8, CYP2D6, CYP2E1, CYP2R1, CYP3A4, CYP3A5, CYP3A7, CYP46A1, CYP51A1, CYP7A1, CYSLTR1, CYSLTR2, DAD1, DAG1, DCSTAMP, DCT
8. DDOST, DDR1, DDR2, DERL1, DERL2, DERL3, DGAT1, DHCR24, DIPK1A, DIPK1B, DLL4, DMPK, DNAJB12, DNAJC1, DNER, DOLK, DPAGT1, DPM3, DPP10, DPP4, DPP6, DRD1, DRD2, DRD3, DRD4, DRD5, DSC1, DSC2, DSCAML1, DSE, DSG1, DSG2, DSG3, DYSF, EBP, ECE1, EDA, EDNRA, EDNRB, EFNA1, EFNA5, EFNB1, EFNB2, EGFR, EIF2AK3, ELAPOR1, ELOVL4, ELOVL7, EMB, EMC1
9. EMC3, EMC6, ENG, ENPEP, ENPP1, ENPP3, ENPP4, ENTPD2, ENTPD8, EPHA1, EPHA2, EPHA3, EPHA4, EPHA5, EPHA7, EPHA8, EPHB1, EPHB2, EPHB3, EPHB4, EPOR, ERAP2, ERBB2, ERBB3, ERBB4, EREG, ERGIC1, ERGIC2, ERLIN1, ERLIN2, ERMAP, ERMP1, ERN1, ESYT1, ESYT2, EXD2, EXTL3, F2R, F2RL1, F2RL3, FAM171A1, FAS, FASLG, FAT1, FAT2, FCAR, FCER1A, FCER1G, FCER2, FCGR1A
10. FCGR2A, FCGR2B, FCGR2C, FCGR3A, FCGR3B, FCGRT, FDFT1, FFAR1, FFAR2, FFAR3, FFAR4, FGFR1, FGFR2, FGFR3, FGFR4, FICD, FIS1, FLRT2, FLRT3, FLT1, FLT3LG, FLT4, FLVCR1, FLVCR2, FNDC5, FOLH1, FOLR1, FOLR2, FPR1, FPR2, FRAS1, FREM2, FSHR, FURIN, FUT7, FUT8, FUT9, FXYD1, FXYD5, FXYD6, FZD1, FZD10, FZD2, FZD3, FZD4, FZD5, FZD7, FZD8, G6PC1, G6PC2
11. G6PC3, GABBR1, GABBR2, GABRA4, GABRD, GABRP, GABRR1, GALNT2, GALR1, GALR2, GCGR, GDAP1, GET1, GFRA1, GFRA3, GFRAL, GGCX, GGT1, GHR, GHRHR, GHSR, GIPR, GJA1, GJB1, GJC1, GJC3, GJD2, GJD4, GLMP, GLP1R, GLP2R, GNRHR, GOLM1, GP6, GPAA1, GPBAR1, GPC1, GPC2, GPC3, GPNMB, GPR101, GPR119, GPR12, GPR132, GPR139, GPR15, GPR156, GPR17, GPR174, GPR179
12. GPR183, GPR20, GPR21, GPR3, GPR35, GPR52, GPR55, GPR6, GPR61, GPR84, GPR88, GPRC5D, GPRC6A, GRAMD1C, GRIA1, GRIA2, GRIA3, GRID2, GRIK1, GRIK2, GRIK5, GRIN1, GRIN2B, GRIN2C, GRIN2D, GRIN3A, GRM1, GRM2, GRM3, GRM4, GRM5, GRM7, GRM8, GRPR, GSDMD, GUCY2C, GYPA, GYPB, GYPC, HAVCR1, HBEGF, HCAR2, HCAR3, HCN1, HCN2, HCN3, HCN4, HCRTR1, HCRTR2, HEG1
13. HERPUD1, HFE, HGSNAT, HHAT, HJV, HLA-A, HLA-B, HLA-C, HLA-DMA, HLA-DOA, HLA-DOB, HLA-DPA1, HLA-DPB1, HLA-DQA1, HLA-DQB1, HLA-DRA, HLA-DRB3, HLA-DRB4, HLA-DRB5, HLA-E, HLA-F, HLA-G, HLA-H, HMGCR, HMOX1, HMOX2, HPN, HRH1, HRH3, HRH4, HSD11B1, HTR1A, HTR1B, HTR1D, HTR1E, HTR1F, HTR2A, HTR2B, HTR2C, HTR3A, HTR3B, HTR4, HTR5A, HTR6, HTR7, ICAM4, ICMT, ICOS, ICOSLG, IFITM1
14. IFITM3, IFNAR1, IFNAR2, IFNGR1, IFNGR2, IGDCC4, IGF1R, IGHA1, IGHA2, IGHD, IGHE, IGHG1, IGHG2, IGHG3, IGHG4, IGHM, IGSF8, IKBIP, IL10RA, IL15RA, IL17RA, IL17RB, IL17RC, IL18RAP, IL1R2, IL1RAP, IL1RAPL1, IL1RL1, IL22RA1, IL23R, IL2RB, IL2RG, IL4R, IL6R, IL6ST, IL7R, IL9R, ILDR1, INSIG1, INSIG2, INSR, IRAG2, ITGA3, ITGA5, ITGA6, ITGAL, ITGAM, ITGAV, ITGB1, ITGB2
15. ITGB3, ITGB4, ITGB5, ITGB6, ITGB7, ITGB8, ITM2B, ITM2C, ITPR1, ITPR3, IYD, IZUMO1, JAG1, JAGN1, JAM2, JAM3, KASH5, KCNB1, KCNC1, KCND2, KCND3, KCNE1, KCNE2, KCNE3, KCNH1, KCNH2, KCNJ1, KCNJ4, KCNK1, KCNK18, KCNK2, KCNK3, KCNK4, KCNK9, KCNMA1, KCNN4, KCNQ1, KCNQ2, KCNQ3, KCNQ5, KCNU1, KDR, KDSR, KEL, KIR2DL1, KIR2DL2, KIR2DL3, KIR2DS2, KIR2DS4, KIR2DS5
16. KIR3DL1, KIR3DL2, KIRREL1, KISS1R, KIT, KITLG, KL, KLB, KLRC1, KLRC2, KLRD1, KLRF2, KLRG1, KLRK1, KMO, KREMEN1, KTN1, L1CAM, LAG3, LAIR1, LAMP1, LAMP2, LAT, LAT2, LDLR, LDLRAD3, LEPR, LETMD1, LGR4, LGR5, LHCGR, LIFR, LILRA2, LILRA5, LILRB1, LILRB2, LILRB4, LINGO1, LMAN1, LMAN2L, LMBRD1, LMF1, LMF2, LNPEP, LPAR4, LRBA, LRIG1, LRIG3, LRP1, LRP4
17. LRP6, LRP8, LRRC26, LRRC32, LRRC8A, LRRC8C, LRRC8D, LRRTM2, LSAMP, LTB4R, LTC4S, LTK, LY6G6F, LY9, LYPD3, LYVE1, M6PR, MAG, MAGT1, MAL2, MAN1B1, MAOA, MAOB, MARCO, MARVELD2, MAVS, MBOAT7, MC1R, MC2R, MC3R, MC4R, MC5R, MCHR1, MCHR2, MCOLN2, MCOLN3, MEP1B, MERTK, MFN2, MFSD2A, MFSD8, MGST2, MIA3, MICA, MICB, MIEF1, MLANA, MLEC, MLNR, MME
18. MMGT1, MMP14, MMP16, MOGS, MOSPD2, MPIG6B, MPL, MPZ, MR1, MRAP, MRAP2, MRC1, MRGPRD, MRGPRX1, MRGPRX2, MRGPRX4, MS4A1, MTARC1, MTNR1A, MTNR1B, MUC1, MUC4, MUL1, MXRA8, MYOF, MYORG, MYRF, NAALAD2, NALCN, NCAM1, NCAM2, NCEH1, NCLN, NCR1, NCR3, NCR3LG1, NDST1, NECTIN1, NECTIN2, NECTIN3, NECTIN4, NEGR1, NEO1, NEU1, NFASC, NGFR, NINJ1, NLGN1, NLGN2, NLGN4X
19. NMBR, NMUR1, NMUR2, NOTCH1, NOTCH2, NOTCH3, NOTCH4, NOX4, NPHS1, NPR3, NPTN, NPY1R, NPY2R, NPY4R2, NRCAM, NRG1, NRROS, NT5E, NTRK1, NTRK2, NTSR1, OLR1, OPN1MW2, OPRD1, OPRK1, OPRL1, OPRM1, OR51E2, ORMDL3, OSBPL8, OSTM1, OXTR, P2RX3, P2RX4, P2RX7, P2RY1, P2RY10, P2RY12, P2RY8, PACC1, PANX1, PANX2, PANX3, PARM1, PARP16, PCDH1, PCDH10, PCDH11X, PCDH12, PCDH15
20. PCDH17, PCDH18, PCDH19, PCDH8, PCDHA6, PCDHGB3, PDCD1, PDCD1LG2, PDE6C, PDGFRA, PDGFRB, PECAM1, PEMT, PEX11A, PEX11G, PEX14, PEX16, PGAM5, PGAP1, PGRMC1, PIEZO1, PIGA, PIGK, PIGM, PIGR, PIGS, PIGT, PIGU, PIGV, PIK3IP1, PILRA, PINK1, PKD1, PLA2R1, PLAAT3, PLAUR, PLD3, PLN, PLP1, PLXNA1, PLXNA2, PLXNA4, PLXNB1, PLXNB2, PLXND1, PMEL, POMT1, POR, PORCN, PRIMA1
21. PRLHR, PRND, PRNP, PRSS8, PSEN2, PSENEN, PTAFR, PTCH1, PTDSS1, PTDSS2, PTGDR2, PTGER2, PTGER3, PTGER4, PTGFR, PTGFRN, PTGIR, PTGIS, PTH1R, PTH2R, PTPN1, PTPN5, PTPRA, PTPRC, PTPRE, PTPRJ, PTPRK, PTPRM, PTPRR, PTPRS, PTPRZ1, PVR, QRFPR, RAET1G, RAET1L, RAMP3, RECK, RELL1, RET, RETREG1, RETREG2, RHBDD1, RHBDF1, RHBDF2, RHCG, RHOT1, RHOT2, RIC3, RNF13, RNF144A
22. RNF167, RNF185, ROBO1, ROR2, RTN3, RTN4, RXFP1, RXFP2, RXFP4, RYR1, RYR2, RYR3, S1PR1, S1PR2, S1PR3, S1PR4, S1PR5, SAMD8, SARAF, SCAP, SCARA5, SCARB1, SCARB2, SCD, SCN10A, SCN1A, SCN1B, SCN2A, SCN3A, SCN3B, SCN4A, SCN4B, SCN5A, SCN7A, SCN8A, SCN9A, SCTR, SDK2, SEC11C, SEC22B, SEC61A1, SEC62, SEL1L, SELE, SELENOS, SELL, SELP, SEMA4A, SEMA4D, SEMA6A
23. SEMA7A, SERINC1, SERINC3, SGCB, SGCE, SGMS2, SGPL1, SIDT2, SIT1, SLAMF1, SLAMF6, SLC10A1, SLC11A2, SLC12A2, SLC12A3, SLC12A4, SLC12A5, SLC12A6, SLC12A7, SLC13A3, SLC13A5, SLC14A1, SLC15A2, SLC15A3, SLC15A4, SLC16A1, SLC16A3, SLC16A7, SLC17A5, SLC18A1, SLC19A1, SLC19A2, SLC1A1, SLC1A2, SLC1A3, SLC1A5, SLC20A1, SLC20A2, SLC22A1, SLC22A11, SLC22A2, SLC22A3, SLC22A6, SLC22A7, SLC23A1, SLC23A2, SLC24A2, SLC26A2, SLC26A5, SLC26A6
24. SLC26A7, SLC26A9, SLC28A3, SLC29A1, SLC29A2, SLC29A4, SLC2A1, SLC2A3, SLC2A4, SLC2A7, SLC2A9, SLC30A1, SLC31A1, SLC35A2, SLC36A1, SLC38A4, SLC38A9, SLC39A10, SLC39A14, SLC39A5, SLC39A6, SLC3A1, SLC40A1, SLC41A2, SLC43A3, SLC44A1, SLC44A2, SLC46A1, SLC49A4, SLC4A1, SLC4A10, SLC4A11, SLC4A3, SLC4A4, SLC4A7, SLC4A8, SLC52A2, SLC5A5, SLC66A1, SLC6A1, SLC6A19, SLC6A2, SLC6A3, SLC6A4, SLC6A6, SLC6A9, SLC7A1, SLC7A10, SLC7A11, SLC7A8
25. SLC8A1, SLC9A1, SLC9A4, SLC9A6, SLC9A7, SLC9B2, SLCO1B1, SLCO1B3, SLCO2A1, SLN, SMIM1, SMO, SMPD2, SNN, SNX1, SNX14, SOAT1, SOAT2, SORCS2, SORT1, SPCS1, SPCS2, SPINT2, SPNS1, SPNS2, SPPL2B, SPPL2C, SPPL3, SPTLC1, SPTSSA, SRD5A2, SREBF1, SREBF2, SRPRB, SSR1, SSR2, SSR3, SSR4, SSTR2, SSTR4, SSTR5, ST3GAL1, ST3GAL2, ST6GAL1, STAB2, STEAP1, STEAP2, STEAP3, STEAP4, STIM1
26. STIM2, STING1, STRIT1, STX17, SUCNR1, SUSD2, SYNE1, SYNE2, SYNE3, SYNE4, SYNJ2BP, SYT7, SYVN1, TAAR1, TACR1, TACR2, TACR3, TAP1, TAP2, TAPBP, TAPBPL, TBXA2R, TECR, TEK, TENM1, TENM2, TEX264, TFR2, TFRC, TGFA, TGFBR1, TGFBR2, TGFBR3, TGOLN2, THY1, TIE1, TIGIT, TIMD4, TLR1, TLR3, TLR4, TLR6, TLR7, TLR8, TLR9, TM9SF2, TMBIM6, TMED10, TMED4, TMED9
27. TMEM117, TMEM120A, TMEM147, TMEM165, TMEM175, TMEM259, TMEM30B, TMEM35A, TMEM38A, TMEM67, TMEM87A, TMPRSS11E, TMPRSS13, TMPRSS2, TMX3, TNF, TNFRSF10A, TNFRSF10C, TNFRSF11A, TNFRSF14, TNFRSF17, TNFRSF18, TNFRSF1A, TNFRSF1B, TNFRSF21, TNFRSF8, TNFRSF9, TNFSF10, TNFSF11, TNFSF12, TNFSF13B, TNFSF14, TNFSF18, TOMM22, TOMM40, TOMM7, TPBG, TRAC, TRAF3IP3, TRB, TRBC1, TRBC2, TRDC, TREM1, TREM2, TREML1, TREML2, TRGC1, TRGC2, TRGV5
28. TRHR, TRPA1, TRPC3, TRPC5, TRPC6, TRPM2, TRPM4, TRPM8, TRPV2, TRPV4, TRPV6, TSC1, TSHR, TSPAN1, TSPAN14, TSPAN15, TTYH1, TTYH2, TTYH3, TUSC3, TXNDC11, TYR, TYRO3, TYROBP, TYRP1, UBE2J2, UGT1A1, UGT1A3, UGT1A4, UGT1A8, UGT1A9, UGT2B10, UGT2B15, UGT2B4, UGT2B7, UNC5A, UNC5B, UNC5C, UNC79, UNC93B1, USP19, USP30, UXS1, VAMP8, VANGL1, VANGL2, VAPA, VAPB, VCAM1, VDAC1
29. VIPR1, VIPR2, VKORC1, VLDLR, VNN1, VNN2, VSIR, VTCN1, XCR1, XKR8, YIPF3, ZACN, ZDHHC9, ZMPSTE24, ZNRF3, ZNRF4, ZP3